Reaction: ubiquinol-10 + CO2 = ubiquinone-10 + H(+) + formate
Mass and charge balanced.
Compounds:
- ubiquinol-10 (MNXM1108515; chebi:64183), C59H92O4, charge 0, SMILES COC1=C(O)C(C)=C(C/C=C(\C)CC/C=C(\C)CC/C=C(\C)CC/C=C(\C)CC/C=C(\C)CC/C=C(\C)CC/C=C(\C)CC/C=C(\C)CC/C=C(\C)CCC=C(C)C)C(O)=C1OC
- CO2 (MNXM13; chebi:16526), CO2, charge 0, SMILES O=C=O
- ubiquinone-10 (MNXM1364539; chebi:46245), C59H90O4, charge 0, SMILES COC1=C(OC)C(=O)C(C/C=C(\C)CC/C=C(\C)CC/C=C(\C)CC/C=C(\C)CC/C=C(\C)CC/C=C(\C)CC/C=C(\C)CC/C=C(\C)CC/C=C(\C)CCC=C(C)C)=C(C)C1=O
- H(+) (MNXM1; mnx:PROTON), H, charge 1, SMILES [H+]
- formate (MNXM39; chebi:15740), CHO2, charge -1, SMILES [H]C(=O)[O-]

The same reaction in each source database:
- ModelSEED: Formate + H+ + Ubidecarenone = CO2 + ubiquinol(10)

Names: nitrate-inducible formate dehydrogenase; FDH-N; Fdh-N; FdnGHI; RXN-11237.c.metaexp.CPD-9958_UBIQUINONE-10; formate dehydrogenase N; formate dehydrogenase-N; formate:quinone oxidoreductase; nitrate inducible Fdn; nitrate inducible formate dehydrogenase
EC numbers: 1.1.5.6 (Transferred entry: 1.17.5.3)
Source identifiers: ModelSEED rxn37052
MetaNetX MNXR182149
